4,4,',4'',4'''-(carbonylbis(imino-5,1,3-benzenetriylbis(carbonylimino)))tetrakis(benzene-1,3-disulfonate)
Mus musculus, Comparative Toxicogenomics Database, MeSH C110258

4,4,',4'',4'''-(carbonylbis(imino-5,1,3-benzenetriylbis(carbonylimino)))tetrakis(benzene-1,3-disulfonate) results in decreased activity of protein:
- Gnas (PMID 23022524)

Interactions in context:
- 4,4,',4'',4'''-(carbonylbis(imino-5,1,3-benzenetriylbis(carbonylimino)))tetrakis(benzene-1,3-disulfonate) inhibits the reaction [imeglimin results in decreased secretion of GCG protein] (PMID 40713970)
- 4,4,',4'',4'''-(carbonylbis(imino-5,1,3-benzenetriylbis(carbonylimino)))tetrakis(benzene-1,3-disulfonate) inhibits the reaction [[[6alpha-ethyl-23(S)-methylcholic acid binds to and results in increased activity of GPBAR1 protein] which results in increased activity of GNAS protein] which results in increased hydrolysis of Phosphatidylinositols] (PMID 23022524)
- 4,4,',4'',4'''-(carbonylbis(imino-5,1,3-benzenetriylbis(carbonylimino)))tetrakis(benzene-1,3-disulfonate) inhibits the reaction [[[Oleanolic Acid binds to and results in increased activity of GPBAR1 protein] which results in increased activity of GNAS protein] which results in increased hydrolysis of Phosphatidylinositols] (PMID 23022524)

Effects on cell and tissue processes:
- 4,4,',4'',4'''-(carbonylbis(imino-5,1,3-benzenetriylbis(carbonylimino)))tetrakis(benzene-1,3-disulfonate) inhibits the reaction [Bongkrekic Acid results in increased positive regulation of neutrophil degranulation], in Neutrophils (PMID 34019862)
- 4,4,',4'',4'''-(carbonylbis(imino-5,1,3-benzenetriylbis(carbonylimino)))tetrakis(benzene-1,3-disulfonate) inhibits the reaction [[Bongkrekic Acid results in increased positive regulation of neutrophil degranulation] which results in increased positive regulation of neutrophil mediated cytotoxicity], in Neutrophils (PMID 34019862)
